Riboflavin biosynthesis in Aromatoleum aromaticum (strain DSM 19018 / LMG 30748 / EbN1) (Azoarcus sp. (strain EbN1))

Class: Cofactor biosynthesis

Sub-pathway: riboflavin from 2-hydroxy-3-oxobutyl phosphate and 5-amino-6-(D-ribitylamino)uracil
Step 1 of 2: 6,7-dimethyl-8-ribityllumazine synthase, gene ribH (AZOSEA20160), UniProt Q5P3H3, EC 2.5.1.78
  (2S)-2-hydroxy-3-oxobutyl phosphate + 5-amino-6-(D-ribitylamino)uracil = 6,7-dimethyl-8-(1-D-ribityl)lumazine + phosphate + 2 H2O + H(+) [RHEA:26152]
  Function: Catalyzes the formation of 6,7-dimethyl-8-ribityllumazine by condensation of 5-amino-6-(D-ribitylamino)uracil with 3,4-dihydroxy-2-butanone 4-phosphate. This is the penultimate step in the biosynthesis of riboflavin.
  Evidence for the pathway: by sequence model
